Reaction catalysed:
- isopyridoxal + NAD(+) = 5-pyridoxolactone + NADH + H(+)
Rhea reactions: isopyridoxal + NAD(+) = 5-pyridoxolactone + NADH + H(+) (RHEA:51588)

This is EC 1.1.1.416, isopyridoxal dehydrogenase (5-pyridoxolactone-forming).
Class: Oxidoreductases (EC 1.-.-.-) > Acting on the CH-OH group of donors (EC 1.1.-.-) > With NAD(+) or NADP(+) as acceptor (EC 1.1.1.-)
Comments:
- The enzyme, characterized from the bacterium Arthrobacter sp Cr-7, participates in the degradation of pyridoxine.
- The enzyme also catalyzes the activity of EC 1.2.1.102.
